Text mining of the figure suggests these Homo sapiens genes: ALB, CDC42, STK24

Caption: Yeast MAPK signaling for mating and filamentation. The strongly linked MAPK signaling pathways for mating and filamentation are shown schematically with black arrows indicating mating pathway signaling and gray arrows showing filamentation pathway signaling. The mating pathway is initiated by binding to Ste2p or Ste3p receptors, while the causative molecular trigger for filamentation is unclear. The pathways share many components.
Paper: Determination of strongly overlapping signaling activity from microarray data. Ghislain Bidaut, et al. BMC Bioinformatics. 2006;7:99-99. PMC1413561, Figure 3
Pathway figure: Yeast MAPK signaling for mating and filamentation
